arcZ
Escherichia coli K-12 MG1655, RegulonDB 14.5

Location: 3350577-3350697, forward strand
Promoter sequences: the transcription start is the capital letter

Genes in order:
1. arcZ (b4450): small regulatory RNA ArcZ

Transcription units:
- arcZ, from promoter arcZp, start 0 from arcZ, sequence cgcatcacacatttaactgattcatgtaacaaatcatttaagttttgctatcttaactgcGtgcggcctgaaaaacagtgc; repressed by ArcA-phosphorylated; ends at a mapped terminator. Strong evidence, PMID 11448770, 20683441, 31540875.
